Organism: Schizosaccharomyces pombe
Source: Gene Ontology annotations (PomBase)

Targets (1):
- mei2 (SPAC27D7.03c), RNA-binding protein Mei2: target of ubiquitin protein ligase activity, experiment, during or as part of single-celled organism vegetative growth phase, positive regulation of nuclear mRNA surveillance of meiosis-specific transcripts, PMID 28841135

Protein: mot2
Regulator gene: SPAC16C9.04c, CCR4-Not complex subunit Mot2
